TRPM3: innate immunity interactions
Curated in InnateDB. Organism: Homo sapiens.

- ZRSR2 interacts with TRPM3 (physical association). anti tag coimmunoprecipitation, epithelial cell, embryonic kidney cell line, PMID 26186194